Blasche2021 - Metabolic cooperation and spatiotemporal niche partitioning in a kefir microbial community (BioModels MODEL2204300001): Reactions with no subsystem (part 2 of 8)
Organism: a member of a kefir microbial community
1102 reactions and 542 genes.

- (R)-3-Hydroxytetradecanoyl-[acyl-carrier protein] + UDP-N-acetyl-D-glucosamine <-> Acyl carrier protein + UDP-3-O-(3-hydroxytetradecanoyl)-N-acetylglucosamine in the cytosol. UDP-N-acetylglucosamine acyltransferase (EC 2.3.1.129), encoded by G_PROKKA_00039 or (G_PROKKA_00039 and G_PROKKA_01693).
- H2O + UDP-3-O-(3-hydroxytetradecanoyl)-N-acetylglucosamine -> Acetate + UDP-3-O-(3-hydroxytetradecanoyl)-D-glucosamine in the cytosol. UDP-3-O-acetylglucosamine deacetylase (EC 3.5.1.108), encoded by G_PROKKA_00624.
- (R)-3-Hydroxytetradecanoyl-[acyl-carrier protein] + UDP-3-O-(3-hydroxytetradecanoyl)-D-glucosamine -> Acyl carrier protein + H+ + UDP-2,3-bis(3-hydroxytetradecanoyl)glucosamine in the cytosol. UDP-3-O-(3-hydroxymyristoyl)glucosamine acyltransferase (EC 2.3.1.191), encoded by G_PROKKA_00037.
- 2,3-Bis(3-hydroxytetradecanoyl)-beta-D-glucosaminyl 1-phosphate + UDP-2,3-bis(3-hydroxytetradecanoyl)glucosamine -> H+ + Lipid A Disaccharide + UDP in the cytosol. Lipid A disaccaride synthase (EC 2.4.1.182), encoded by G_PROKKA_00079.
- ATP + Lipid A Disaccharide -> ADP + H+ + 2,3,2'3'-Tetrakis(beta-hydroxymyristoyl)-D-glucosaminyl-1,6-beta-D-glucosamine 1,4'-bisphosphate in the cytosol. Tetraacyldisaccharide 4'kinase (EC 2.7.1.130), encoded by G_PROKKA_00190.
- CMP-3-deoxy-D-manno-octulosonate + 2,3,2'3'-Tetrakis(beta-hydroxymyristoyl)-D-glucosaminyl-1,6-beta-D-glucosamine 1,4'-bisphosphate -> CMP + H+ + KDO-lipid IV(A) in the cytosol. 3-deoxy-D-manno-octulosonic acid transferase (EC 2.4.99.12), encoded by G_PROKKA_00834.
- CMP-3-deoxy-D-manno-octulosonate + KDO-lipid IV(A) -> CMP + H+ + KDO(2)-lipid IV(A) in the cytosol. 3-deoxy-D-manno-octulosonic acid transferase (EC 2.4.99.13), encoded by G_PROKKA_00834.
- Dodecanoyl-ACP (n-C12:0ACP) + KDO(2)-lipid IV(A) -> Acyl carrier protein + KDO(2)-lipid IV(A) with laurate in the cytosol. Endotoxin Synthesis (lauroyl transferase) (EC 2.3.1.241), encoded by G_PROKKA_00914.
- KDO(2)-lipid IV(A) with laurate + Myristoyl-ACP (n-C14:0ACP) -> Acyl carrier protein + KDO(2)-lipid (A) in the cytosol. Endotoxin Synthesis (myristoyl transferase) (EC 2.3.1.243), no gene assigned.
- H2O + UDP-2,3-bis(3-hydroxytetradecanoyl)glucosamine -> 2 H+ + 2,3-Bis(3-hydroxytetradecanoyl)-beta-D-glucosaminyl 1-phosphate + UMP in the cytosol. UDP-sugar hydrolase (EC 3.6.1.54), encoded by G_PROKKA_00094.
- ATP + UMP <-> ADP + UDP in the cytosol. UMP kinase (EC 2.7.4.4), encoded by G_PROKKA_00029 or G_PROKKA_00874.
- Acetoacetyl-ACP + H+ + NADPH <-> (3R)-3-Hydroxyacyl-[acyl-carrier protein] + NADP+ in the cytosol. 3-oxoacyl-[acyl-carrier-protein] reductase (n-C4:0) (EC 1.1.1.100), encoded by G_PROKKA_00310 or G_PROKKA_00462 or G_PROKKA_01694.
- (3R)-3-Hydroxyacyl-[acyl-carrier protein] -> But-2-enoyl-[acyl-carrier protein] + H2O in the cytosol. 3-hydroxyacyl-[acyl-carrier-protein] dehydratase (n-C4:0) (EC 4.2.1.58), encoded by G_PROKKA_00038.
- But-2-enoyl-[acyl-carrier protein] + H+ + NADH -> Butyryl-ACP (n-C4:0ACP) + NAD+ in the cytosol. Enoyl-[acyl-carrier-protein] reductase (NADH) (n-C4:0) (EC 2.3.1.-), encoded by G_PROKKA_00238 or G_PROKKA_00240.
- Butyryl-ACP (n-C4:0ACP) + H+ + Malonyl-[acyl-carrier protein] -> 3-Oxohexanoyl-[acyl-carrier protein] + Acyl carrier protein + CO2 in the cytosol. 3-oxoacyl-[acyl-carrier-protein] synthase (n-C6:0) (EC 2.3.1.86), encoded by G_PROKKA_00466 or G_PROKKA_01136 or G_PROKKA_01729.
- 3-Oxohexanoyl-[acyl-carrier protein] + H+ + NADPH <-> (R)-3-Hydroxyhexanoyl-[acyl-carrier protein] + NADP+ in the cytosol. 3-oxoacyl-[acyl-carrier-protein] reductase (n-C6:0) (EC 2.3.1.86), encoded by G_PROKKA_00310 or G_PROKKA_00462 or G_PROKKA_01694.
- (R)-3-Hydroxyhexanoyl-[acyl-carrier protein] -> H2O + Trans-Hex-2-enoyl-[acyl-carrier protein] in the cytosol. 3-hydroxyacyl-[acyl-carrier-protein] dehydratase (n-C6:0) (EC 4.2.1.59), encoded by G_PROKKA_00038.
- H+ + NADH + Trans-Hex-2-enoyl-[acyl-carrier protein] -> Hexanoyl-ACP (n-C6:0ACP) + NAD+ in the cytosol. Enoyl-[acyl-carrier-protein] reductase (NADH) (n-C6:0) (EC 2.3.1.-), encoded by G_PROKKA_00238 or G_PROKKA_00240.
- H+ + Hexanoyl-ACP (n-C6:0ACP) + Malonyl-[acyl-carrier protein] -> 3-Oxooctanoyl-[acyl-carrier protein] + Acyl carrier protein + CO2 in the cytosol. 3-oxoacyl-[acyl-carrier-protein] synthase (n-C8:0) (EC 2.3.1.86), encoded by G_PROKKA_00466 or G_PROKKA_01136 or G_PROKKA_01729.
- 3-Oxooctanoyl-[acyl-carrier protein] + H+ + NADPH <-> (R)-3-Hydroxyoctanoyl-[acyl-carrier protein] + NADP+ in the cytosol. 3-oxoacyl-[acyl-carrier-protein] reductase (n-C8:0) (EC 2.3.1.86), encoded by G_PROKKA_00310 or G_PROKKA_00462 or G_PROKKA_01694.
- (R)-3-Hydroxyoctanoyl-[acyl-carrier protein] -> H2O + Trans-Oct-2-enoyl-[acyl-carrier protein] in the cytosol. 3-hydroxyacyl-[acyl-carrier-protein] dehydratase (n-C8:0) (EC 4.2.1.59), encoded by G_PROKKA_00038.
- H+ + NADH + Trans-Oct-2-enoyl-[acyl-carrier protein] -> NAD+ + Octanoyl-ACP (n-C8:0ACP) in the cytosol. Enoyl-[acyl-carrier-protein] reductase (NADH) (n-C8:0) (EC 2.3.1.-), encoded by G_PROKKA_00238 or G_PROKKA_00240.
- H+ + NADPH + Trans-Oct-2-enoyl-[acyl-carrier protein] -> NADP+ + Octanoyl-ACP (n-C8:0ACP) in the cytosol. Enoyl-[acyl-carrier-protein] reductase (NADPH) (n-C8:0) (EC 2.3.1.86), encoded by G_PROKKA_00238.
- H+ + NADPH + Trans-Hex-2-enoyl-[acyl-carrier protein] -> Hexanoyl-ACP (n-C6:0ACP) + NADP+ in the cytosol. Enoyl-[acyl-carrier-protein] reductase (NADPH) (n-C6:0) (EC 2.3.1.86), encoded by G_PROKKA_00238.
- But-2-enoyl-[acyl-carrier protein] + H+ + NADPH -> Butyryl-ACP (n-C4:0ACP) + NADP+ in the cytosol. Enoyl-[acyl-carrier-protein] reductase (NADPH) (n-C4:0) (EC 2.3.1.86), encoded by G_PROKKA_00238.
- Acetoacetyl-ACP + 11 H+ + 3 Malonyl-[acyl-carrier protein] + 8 NADPH -> 3 Acyl carrier protein + 3 CO2 + Decanoyl-ACP (n-C10:0ACP) + 4 H2O + 8 NADP+ in the cytosol. Fatty acid biosynthesis (n-C10:0), encoded by G_PROKKA_00707.
- Decanoyl-ACP (n-C10:0ACP) + 3 H+ + Malonyl-[acyl-carrier protein] + 2 NADPH -> Acyl carrier protein + CO2 + Dodecanoyl-ACP (n-C12:0ACP) + H2O + 2 NADP+ in the cytosol. Fatty acid biosynthesis (n-C12:0), encoded by G_PROKKA_00707.
- 1-dodecanoyl-sn-glycerol 3-phosphate + Dodecanoyl-ACP (n-C12:0ACP) -> Acyl carrier protein + 1,2-didodecanoyl-sn-glycerol 3-phosphate in the cytosol. 1-tetradecanoyl-sn-glycerol 3-phosphate O-acyltransferase (n-C12:0) (EC 2.3.1.51), encoded by G_PROKKA_01410.
- CTP + H+ + 1,2-didodecanoyl-sn-glycerol 3-phosphate -> CDP-1,2-didodecanoylglycerol + Diphosphate in the cytosol. CDP-diacylglycerol synthetase (n-C12:0) (EC 2.7.7.41), encoded by G_PROKKA_00032.
- CDP-1,2-didodecanoylglycerol + Glycerol 3-phosphate -> CMP + H+ + Phosphatidylglycerophosphate (didodecanoyl, n-C12:0) in the cytosol. Phosphatidylglycerol synthase (n-C12:0) (EC 2.7.8.5), encoded by G_PROKKA_01363.
- H2O + Phosphatidylglycerophosphate (didodecanoyl, n-C12:0) -> Phosphatidylglycerol (didodecanoyl, n-C12:0) + Phosphate in the cytosol. Phosphatidylglycerol phosphate phosphatase (n-C14:0) (EC 3.1.3.27), encoded by G_PROKKA_01624.
- CDP-1,2-didodecanoylglycerol + L-Serine -> CMP + H+ + Phosphatidylserine (didodecanoyl, n-C12:0) in the cytosol. Phosphatidylserine syntase (n-C12:0) (EC 2.7.8.8), encoded by G_PROKKA_00174.
- H+ + Phosphatidylserine (didodecanoyl, n-C12:0) -> CO2 + Phosphatidylethanolamine (didodecanoyl, n-C12:0) in the cytosol. Phosphatidylserine decarboxylase (n-C12:0) (EC 4.1.1.65), encoded by G_PROKKA_01470.
- H2O + 1,2-didodecanoyl-sn-glycerol 3-phosphate -> 1,2-Diacyl-sn-glycerol (didodecanoyl, n-C12:0) + Phosphate in the cytosol. Phosphatidate phosphatase (n-C12:0), no gene assigned.
- 1,2-Diacyl-sn-glycerol (didodecanoyl, n-C12:0) + ATP -> ADP + H+ + 1,2-didodecanoyl-sn-glycerol 3-phosphate in the cytosol. Diacylglycerol kinase (n-C12:0), encoded by G_PROKKA_01723.
- Dodecanoyl-ACP (n-C12:0ACP) + 3 H+ + Malonyl-[acyl-carrier protein] + 2 NADPH -> Acyl carrier protein + CO2 + H2O + Myristoyl-ACP (n-C14:0ACP) + 2 NADP+ in the cytosol. Fatty acid biosynthesis (n-C14:0), encoded by G_PROKKA_00707.
- 1-tetradecanoyl-sn-glycerol 3-phosphate + Myristoyl-ACP (n-C14:0ACP) -> Acyl carrier protein + 1,2-ditetradecanoyl-sn-glycerol 3-phosphate in the cytosol. 1-tetradecanoyl-sn-glycerol 3-phosphate O-acyltransferase (n-C14:0) (EC 2.3.1.51), encoded by G_PROKKA_01410.
- CTP + H+ + 1,2-ditetradecanoyl-sn-glycerol 3-phosphate -> CDP-1,2-ditetradecanoylglycerol + Diphosphate in the cytosol. CDP-diacylglycerol synthetase (n-C14:0) (EC 2.7.7.41), no gene assigned.
- CDP-1,2-ditetradecanoylglycerol + Glycerol 3-phosphate -> CMP + H+ + Phosphatidylglycerophosphate (ditetradecanoyl, n-C14:0) in the cytosol. Phosphatidylglycerol synthase (n-C14:0), no gene assigned.
- H2O + 1,2-ditetradecanoyl-sn-glycerol 3-phosphate -> 1,2-Diacyl-sn-glycerol (ditetradecanoyl, n-C14:0) + Phosphate in the cytosol. Phosphatidate phosphatase (n-C14:0), no gene assigned.
- 1,2-Diacyl-sn-glycerol (ditetradecanoyl, n-C14:0) + ATP -> ADP + H+ + 1,2-ditetradecanoyl-sn-glycerol 3-phosphate in the cytosol. Diacylglycerol kinase (n-C14:0), encoded by G_PROKKA_01723.
- 3 H+ + Malonyl-[acyl-carrier protein] + Myristoyl-ACP (n-C14:0ACP) + 2 NADPH -> Acyl carrier protein + CO2 + H2O + 2 NADP+ + Palmitoyl-ACP (n-C16:0ACP) in the cytosol. Fatty acid biosynthesis (n-C16:0), encoded by G_PROKKA_00707.
- 1-hexadecanoyl-sn-glycerol 3-phosphate + Palmitoyl-ACP (n-C16:0ACP) -> Acyl carrier protein + 1,2-dihexadecanoyl-sn-glycerol 3-phosphate in the cytosol. 1-hexadecanoyl-sn-glycerol 3-phosphate O-acyltransferase (n-C16:0) (EC 2.3.1.51), encoded by G_PROKKA_01410.
- CTP + H+ + 1,2-dihexadecanoyl-sn-glycerol 3-phosphate -> CDP-1,2-dihexadecanoylglycerol + Diphosphate in the cytosol. CDP-diacylglycerol synthetase (n-C16:0) (EC 2.7.7.41), encoded by G_PROKKA_00032.
- CDP-1,2-dihexadecanoylglycerol + Myo-Inositol -> CMP + H+ + Phosphatidyl 1D myo inositol in the cytosol. CDPPT160, no gene assigned.
- H2O + Phosphatidyl 1D myo inositol -> 1,2-Diacyl-sn-glycerol (dihexadecanoyl, n-C16:0) + H+ + 1D-myo-Inositol 1-phosphate in the cytosol. PLCD, no gene assigned.
- 1,2-Diacyl-sn-glycerol (dihexadecanoyl, n-C16:0) + ATP -> ADP + H+ + 1,2-dihexadecanoyl-sn-glycerol 3-phosphate in the cytosol. Diacylglycerol kinase (n-C16:0) (EC 2.7.1.107), encoded by G_PROKKA_01723.
- H2O + 1D-myo-Inositol 1-phosphate -> Myo-Inositol + Phosphate in the cytosol. Myo-inositol 1-phosphatase (EC 3.1.3.25), encoded by G_PROKKA_01010.
- CDP-1,2-dihexadecanoylglycerol + Glycerol 3-phosphate -> CMP + H+ + Phosphatidylglycerophosphate (dihexadecanoyl, n-C16:0) in the cytosol. Phosphatidylglycerol synthase (n-C16:0) (EC 2.7.8.5), encoded by G_PROKKA_01363.
- H2O + Phosphatidylglycerophosphate (dihexadecanoyl, n-C16:0) -> Phosphatidylglycerol (dihexadecanoyl, n-C16:0) + Phosphate in the cytosol. Phosphatidylglycerol phosphate phosphatase (n-C16:0) (EC 3.1.3.27), encoded by G_PROKKA_01624.
- CDP-1,2-dihexadecanoylglycerol + L-Serine -> CMP + H+ + Phosphatidylserine (dihexadecanoyl, n-C16:0) in the cytosol. Phosphatidylserine syntase (n-C16:0) (EC 2.7.8.8), encoded by G_PROKKA_00174.
- H+ + Phosphatidylserine (dihexadecanoyl, n-C16:0) -> CO2 + Phosphatidylethanolamine (dihexadecanoyl, n-C16:0) in the cytosol. Phosphatidylserine decarboxylase (n-C16:0) (EC 4.1.1.65), encoded by G_PROKKA_01470.
- 3 H+ + Malonyl-[acyl-carrier protein] + 2 NADPH + Palmitoyl-ACP (n-C16:0ACP) -> Acyl carrier protein + CO2 + H2O + 2 NADP+ + Octadecanoyl-ACP (n-C18:0ACP) in the cytosol. Fatty acid biosynthesis (n-C18:0), encoded by G_PROKKA_00707.
- Glycerol 3-phosphate + Octadecanoyl-ACP (n-C18:0ACP) -> 1-octadecanoyl-sn-glycerol 3-phosphate + Acyl carrier protein in the cytosol. Glycerol-3-phosphate acyltransferase (C18:0) (EC 2.3.1.15), encoded by G_PROKKA_01388 or G_PROKKA_01693.
- 2 H+ + Malonyl-[acyl-carrier protein] + NADPH + Palmitoyl-ACP (n-C16:0ACP) -> Acyl carrier protein + CO2 + H2O + NADP+ + Cis-octadec-11-enoyl-[acyl-carrier protein] (n-C18:1) in the cytosol. Fatty acid biosynthesis (n-C18:1), encoded by G_PROKKA_00707.
- Glycerol 3-phosphate + Cis-octadec-11-enoyl-[acyl-carrier protein] (n-C18:1) -> 1-octadec-11-enoyl-sn-glycerol 3-phosphate + Acyl carrier protein in the cytosol. Glycerol-3-phosphate acyltransferase (C18:1) (EC 2.3.1.15), encoded by G_PROKKA_01388 or G_PROKKA_01693.
- Glycerol 3-phosphate + Palmitoyl-ACP (n-C16:0ACP) -> 1-hexadecanoyl-sn-glycerol 3-phosphate + Acyl carrier protein in the cytosol. Glycerol-3-phosphate acyltransferase (C16:0) (EC 2.3.1.15), encoded by G_PROKKA_01388 or G_PROKKA_01693.
- 2 H+ + Malonyl-[acyl-carrier protein] + NADPH + Palmitoyl-ACP (n-C16:0ACP) -> (R)-3-Hydroxyoctadecanoyl-[acyl-carrier protein] + Acyl carrier protein + CO2 + NADP+ in the cytosol. KAS HP2, encoded by G_PROKKA_00707.
- 2 H+ + Malonyl-[acyl-carrier protein] + Myristoyl-ACP (n-C14:0ACP) + NADPH -> Acyl carrier protein + CO2 + H2O + Cis-hexadec-9-enoyl-[acyl-carrier protein] (n-C16:1) + NADP+ in the cytosol. Fatty acid biosynthesis (n-C16:1), encoded by G_PROKKA_00707.
- 1-hexadec-9-enoyl-sn-glycerol 3-phosphate + Cis-hexadec-9-enoyl-[acyl-carrier protein] (n-C16:1) -> Acyl carrier protein + 1,2-dihexadec-9-enoyl-sn-glycerol 3-phosphate in the cytosol. 1-hexadec-7-enoyl-sn-glycerol 3-phosphate O-acyltransferase (n-C16:1) (EC 2.3.1.51), encoded by G_PROKKA_01410.
- CTP + H+ + 1,2-dihexadec-9-enoyl-sn-glycerol 3-phosphate -> CDP-1,2-dihexadec-9-enoylglycerol + Diphosphate in the cytosol. CDP-diacylglycerol synthetase (n-C16:1) (EC 2.7.7.41), encoded by G_PROKKA_00032.
- CDP-1,2-dihexadec-9-enoylglycerol + Glycerol 3-phosphate -> CMP + H+ + Phosphatidylglycerophosphate (dihexadec-9-enoyl, n-C16:1) in the cytosol. Phosphatidylglycerol synthase (n-C16:1) (EC 2.7.8.5), encoded by G_PROKKA_01363.
- H2O + Phosphatidylglycerophosphate (dihexadec-9-enoyl, n-C16:1) -> Phosphatidylglycerol (dihexadec-9-enoyl, n-C16:1) + Phosphate in the cytosol. Phosphatidylglycerol phosphate phosphatase (n-C16:1) (EC 3.1.3.27), encoded by G_PROKKA_01624.
- CDP-1,2-dihexadec-9-enoylglycerol + L-Serine -> CMP + H+ + Phosphatidylserine (dihexadec-9-enoyl, n-C16:1) in the cytosol. Phosphatidylserine syntase (n-C16:1) (EC 2.7.8.8), encoded by G_PROKKA_00174.
- H+ + Phosphatidylserine (dihexadec-9-enoyl, n-C16:1) -> CO2 + Phosphatidylethanolamine (dihexadec-9enoyl, n-C16:1) in the cytosol. Phosphatidylserine decarboxylase (n-C16:1) (EC 4.1.1.65), encoded by G_PROKKA_01470.
- Glycerol 3-phosphate + Cis-hexadec-9-enoyl-[acyl-carrier protein] (n-C16:1) -> 1-hexadec-9-enoyl-sn-glycerol 3-phosphate + Acyl carrier protein in the cytosol. Glycerol-3-phosphate acyltransferase (C16:1) (EC 2.3.1.15), encoded by G_PROKKA_01388 or G_PROKKA_01693.
- Glycerol 3-phosphate + Myristoyl-ACP (n-C14:0ACP) -> 1-tetradecanoyl-sn-glycerol 3-phosphate + Acyl carrier protein in the cytosol. Glycerol-3-phosphate acyltransferase (C14:0) (EC 2.3.1.15), encoded by G_PROKKA_01693.
- 2 H+ + Malonyl-[acyl-carrier protein] + Myristoyl-ACP (n-C14:0ACP) + NADPH -> R-3-hydroxypalmitoyl-[acyl-carrier protein] + Acyl carrier protein + CO2 + NADP+ in the cytosol. KAS HP, encoded by G_PROKKA_00707.
- Dodecanoyl-ACP (n-C12:0ACP) + 2 H+ + Malonyl-[acyl-carrier protein] + NADPH -> Acyl carrier protein + CO2 + H2O + NADP+ + Cis-tetradec-7-enoyl-[acyl-carrier protein] (n-C14:1) in the cytosol. Fatty acid biosynthesis (n-C14:1), encoded by G_PROKKA_00707.
- H+ + Phosphate + Cis-tetradec-7-enoyl-[acyl-carrier protein] (n-C14:1) -> Acyl carrier protein + Tetradecanoyl-phosphate (n-C14:1) in the cytosol. Acyl-(acyl carrier protein):phosphate acyltransferase (C14:1), encoded by G_PROKKA_01693.
- Glycerol 3-phosphate + Tetradecanoyl-phosphate (n-C14:1) -> 1-tetradec-7-enoyl-sn-glycerol 3-phosphate + H+ + Phosphate in the cytosol. Acyl-phosphate:glycerol-3-phosphate acyltransferase (C14:1), no gene assigned.
- 1-tetradec-7-enoyl-sn-glycerol 3-phosphate + Cis-tetradec-7-enoyl-[acyl-carrier protein] (n-C14:1) -> Acyl carrier protein + 1,2-ditetradec-7-enoyl-sn-glycerol 3-phosphate in the cytosol. 1-tetradec-7-enoyl-sn-glycerol 3-phosphate O-acyltransferase (n-C14:1) (EC 2.3.1.51), encoded by G_PROKKA_01410.
- CTP + H+ + 1,2-ditetradec-7-enoyl-sn-glycerol 3-phosphate -> CDP-1,2-ditetradec-7-enoylglycerol + Diphosphate in the cytosol. CDP-diacylglycerol synthetase (n-C14:1) (EC 2.7.7.41), no gene assigned.
- CDP-1,2-ditetradec-7-enoylglycerol + Glycerol 3-phosphate -> CMP + H+ + Phosphatidylglycerophosphate (ditetradec-7-enoyl, n-C14:1) in the cytosol. Phosphatidylglycerol synthase (n-C14:1), no gene assigned.
- H2O + 1,2-ditetradec-7-enoyl-sn-glycerol 3-phosphate -> 1,2-Diacyl-sn-glycerol (ditetradec-7-enoyl, n-C14:1) + Phosphate in the cytosol. Phosphatidate phosphatase (n-C14:1), no gene assigned.
- 1,2-Diacyl-sn-glycerol (ditetradec-7-enoyl, n-C14:1) + ATP -> ADP + H+ + 1,2-ditetradec-7-enoyl-sn-glycerol 3-phosphate in the cytosol. Diacylglycerol kinase (n-C14:1), encoded by G_PROKKA_01723.
- Glycerol 3-phosphate + Cis-tetradec-7-enoyl-[acyl-carrier protein] (n-C14:1) -> 1-tetradec-7-enoyl-sn-glycerol 3-phosphate + Acyl carrier protein in the cytosol. Glycerol-3-phosphate acyltransferase (C14:1) (EC 2.3.1.15), encoded by G_PROKKA_01693.
- Dodecanoyl-ACP (n-C12:0ACP) + Glycerol 3-phosphate -> 1-dodecanoyl-sn-glycerol 3-phosphate + Acyl carrier protein in the cytosol. Glycerol-3-phosphate acyltransferase (C12:0) (EC 2.3.1.15), encoded by G_PROKKA_01388 or G_PROKKA_01693.
- Dodecanoyl-ACP (n-C12:0ACP) + 2 H+ + Malonyl-[acyl-carrier protein] + NADPH -> (R)-3-Hydroxytetradecanoyl-[acyl-carrier protein] + Acyl carrier protein + CO2 + NADP+ in the cytosol. 3-hydroxy-myristoyl-ACP synthesis, encoded by G_PROKKA_00707 or (G_PROKKA_01136 and G_PROKKA_01694) or (G_PROKKA_01694 and G_PROKKA_01729).
- Acetoacetyl-ACP + 14 H+ + 4 Malonyl-[acyl-carrier protein] + 10 NADPH -> 4 Acyl carrier protein + 4 CO2 + Dodecanoyl-ACP (n-C12:0ACP) + 5 H2O + 10 NADP+ in the cytosol. Fatty acid biosynthesis (n-C12:0), encoded by (G_PROKKA_00238 and G_PROKKA_01136 and G_PROKKA_01694) or (G_PROKKA_00238 and G_PROKKA_01694 and G_PROKKA_01729).
- Acetoacetyl-ACP + 17 H+ + 5 Malonyl-[acyl-carrier protein] + 12 NADPH -> 5 Acyl carrier protein + 5 CO2 + 6 H2O + Myristoyl-ACP (n-C14:0ACP) + 12 NADP+ in the cytosol. Fatty acid biosynthesis (n-C14:0), encoded by (G_PROKKA_00238 and G_PROKKA_01136 and G_PROKKA_01694) or (G_PROKKA_00238 and G_PROKKA_01694 and G_PROKKA_01729).
- Acetoacetyl-ACP + 16 H+ + 5 Malonyl-[acyl-carrier protein] + 11 NADPH -> 5 Acyl carrier protein + 5 CO2 + 6 H2O + 11 NADP+ + Cis-tetradec-7-enoyl-[acyl-carrier protein] (n-C14:1) in the cytosol. Fatty acid biosynthesis (n-C14:1), encoded by G_PROKKA_00238 and G_PROKKA_01694 and G_PROKKA_01729.
- Acetoacetyl-ACP + 20 H+ + 6 Malonyl-[acyl-carrier protein] + 14 NADPH -> 6 Acyl carrier protein + 6 CO2 + 7 H2O + 14 NADP+ + Palmitoyl-ACP (n-C16:0ACP) in the cytosol. Fatty acid biosynthesis (n-C16:0), encoded by (G_PROKKA_00238 and G_PROKKA_01136 and G_PROKKA_01694) or (G_PROKKA_00238 and G_PROKKA_01694 and G_PROKKA_01729).
- Acetoacetyl-ACP + 19 H+ + 6 Malonyl-[acyl-carrier protein] + 13 NADPH -> 6 Acyl carrier protein + 6 CO2 + 7 H2O + Cis-hexadec-9-enoyl-[acyl-carrier protein] (n-C16:1) + 13 NADP+ in the cytosol. Fatty acid biosynthesis (n-C16:1), encoded by G_PROKKA_00238 and G_PROKKA_01694 and G_PROKKA_01729.
- Acetoacetyl-ACP + 22 H+ + 7 Malonyl-[acyl-carrier protein] + 15 NADPH -> 7 Acyl carrier protein + 7 CO2 + 8 H2O + 15 NADP+ + Cis-octadec-11-enoyl-[acyl-carrier protein] (n-C18:1) in the cytosol. Fatty acid biosynthesis (n-C18:1), encoded by G_PROKKA_00238 and G_PROKKA_01136 and G_PROKKA_01694 and G_PROKKA_01729.
- [4Fe-4S] iron-sulfur cluster + 2 S-Adenosyl-L-methionine + H+ + NAD+ + Octanoate (protein bound) -> [2Fe-2S] iron-sulfur cluster + 2 5'-Deoxyadenosine + 2 Fe2+ + Lipoate (protein bound) + 2 L-Methionine + NADH in the cytosol. Lipoate synthase, encoded by G_PROKKA_00325.
- [2Fe-2S] iron-sulfur cluster + S-Adenosyl-L-methionine + Dethiobiotin -> [2Fe-1S] desulfurated iron-sulfur cluster + Biotin + 5'-Deoxyadenosine + H+ + L-Methionine in the cytosol. Biotin synthase, encoded by G_PROKKA_01537.
- [2Fe-1S] desulfurated iron-sulfur cluster + IscS with bound sulfur + IscU scaffold protein -> 4 H+ + IscS sulfur acceptor protein + IscU with bound [2Fe-2S] cluster in the cytosol. ISC [2Fe-2S] regeneration, encoded by G_PROKKA_00137 and G_PROKKA_00138.
- L-Cysteine + IscS sulfur acceptor protein -> L-Alanine + IscS with bound sulfur in the cytosol. ISC Cysteine desulfuration, encoded by G_PROKKA_00137.
- L-Alanine + Glyoxylate <-> Glycine + Pyruvate in the cytosol. Alanine glyoxylate aminotransferase  irreversible (EC 2.6.1.44), encoded by G_PROKKA_01614.
- L-Serine + 5,6,7,8-Tetrahydrofolate <-> Glycine + H2O + 5,10-Methylenetetrahydrofolate in the cytosol. Glycine hydroxymethyltransferase, reversible (EC 2.1.2.1), encoded by G_PROKKA_00669.
- Glycine + NAD+ + 5,6,7,8-Tetrahydrofolate -> CO2 + 5,10-Methylenetetrahydrofolate + NADH + Ammonium in the cytosol. Glycine Cleavage System (EC 2.1.2.10), encoded by G_PROKKA_02154 or (G_PROKKA_01509 and G_PROKKA_02154) or (G_PROKKA_02154 and G_PROKKA_02156) or (G_PROKKA_02154 and G_PROKKA_02156 and G_PROKKA_02158) or (G_PROKKA_01509 and G_PROKKA_02154 and G_PROKKA_02156 and G_PROKKA_02158).
- CO2 + 5,10-Methylenetetrahydrofolate + NADH + Ammonium -> Glycine + NAD+ + 5,6,7,8-Tetrahydrofolate in the cytosol. GLYCL 2 (EC 2.1.2.10), encoded by G_PROKKA_02158.
- ATP + Gamma-L-Glutamyl-L-cysteine + Glycine -> ADP + Reduced glutathione + H+ + Phosphate in the cytosol. Glutathione synthetase (EC 6.3.2.3), encoded by G_PROKKA_00632.
- Arsenate + 2 Reduced glutathione -> Arsenite + Oxidized glutathione + H2O in the cytosol. Arsenate reductase (EC 1.20.4.1), encoded by G_PROKKA_02149.
- Oxidized glutathione + H+ + NADPH <-> 2 Reduced glutathione + NADP+ in the cytosol. Glutathione oxidoreductase (EC 1.8.1.7), encoded by G_PROKKA_02062.
- Formaldehyde + Reduced glutathione <-> Hydroxymethylglutathione in the cytosol. Formaldehyde glutathione ligase (spontaneous) (EC 4.4.1.22), encoded by unknown gene.
- Hydroxymethylglutathione + NAD+ <-> S-Formylglutathione + H+ + NADH in the cytosol. Formaldehyde dehydrogenase (EC 1.1.1, 1.1.1.284), encoded by G_PROKKA_01629.
- S-Formylglutathione + H2O -> Formate + Reduced glutathione + H+ in the cytosol. S-Formylglutathione hydralase (EC 3.1.2.12), encoded by G_PROKKA_01628.
- Formate + NAD+ -> CO2 + NADH in the cytosol. Formate dehydrogenase (EC 1.2.1.2), encoded by G_PROKKA_01630.
- Glutaredoxin (oxidized) + 2 Reduced glutathione -> Glutaredoxin (reduced) + Oxidized glutathione in the cytosol. Glutaredoxin reductase (EC 1.8.4.2), encoded by G_PROKKA_00460 or G_PROKKA_01081 or G_PROKKA_01215.
- Glutaredoxin (reduced) + 3'-Phosphoadenylyl sulfate -> Glutaredoxin (oxidized) + 2 H+ + Adenosine 3',5'-bisphosphate + Sulfite in the cytosol. Phosphoadenylyl-sulfate reductase (glutaredoxin) (EC 1.8.4.8), encoded by G_PROKKA_00243 or G_PROKKA_00460 or G_PROKKA_01081 or G_PROKKA_01215 or (G_PROKKA_00243 and G_PROKKA_01081) or (G_PROKKA_00243 and G_PROKKA_01215).
- H2O + Adenosine 3',5'-bisphosphate -> AMP + Phosphate in the cytosol. 3',5'-bisphosphate nucleotidase (EC 3.1.3.7), no gene assigned.
- 5 H+ + 3 NADPH + Sulfite -> 3 H2O + Hydrogen sulfide + 3 NADP+ in the cytosol. Sulfite reductase (NADPH2) (EC 1.8.1.2), encoded by G_PROKKA_00245.
- Hydrogen sulfide + O Acetyl L homoserine -> Acetate + H+ + L-Homocysteine in the cytosol. O acetylhomoserine  thiol  lyase (EC 2.5.1.49), encoded by G_PROKKA_01543.
- S-Adenosyl-L-homocysteine + H2O <-> Adenosine + L-Homocysteine in the cytosol. Adenosylhomocysteinase (EC 3.3.1.1), encoded by G_PROKKA_00751.
- Adenosine + H+ + H2O -> Inosine + Ammonium in the cytosol. Adenosine deaminase (EC 3.5.4.4), encoded by G_PROKKA_01013.
- Inosine + Phosphate <-> Hypoxanthine + Alpha-D-Ribose 1-phosphate in the cytosol. Purine-nucleoside phosphorylase (Inosine) (EC 2.4.2.15), no gene assigned.
- H2O + Hypoxanthine + NAD+ -> H+ + NADH + Xanthine in the cytosol. Hypoxanthine dehydrogenase (EC 1.17.1.4), encoded by G_PROKKA_01371 or G_PROKKA_01372 or G_PROKKA_01373 or G_PROKKA_01374.
- H2O + NAD+ + Xanthine -> H+ + NADH + Urate in the cytosol. Xanthine dehydrogenase (EC 1.17.1.4), encoded by G_PROKKA_01371 or G_PROKKA_01372 or G_PROKKA_01373 or G_PROKKA_01374.
- Hypoxanthine + 5-Phospho-alpha-D-ribose 1-diphosphate -> IMP + Diphosphate in the cytosol. Hypoxanthine phosphoribosyltransferase (Hypoxanthine) (EC 2.4.2.8), encoded by G_PROKKA_00232.
- L-Aspartate + GTP + IMP -> N6-(1,2-Dicarboxyethyl)-AMP + GDP + 2 H+ + Phosphate in the cytosol. Adenylosuccinate synthase (EC 6.3.4.4), encoded by G_PROKKA_00060.
- N6-(1,2-Dicarboxyethyl)-AMP <-> AMP + Fumarate in the cytosol. Adenylsuccinate lyase (EC 4.3.2.2), encoded by G_PROKKA_00382.
- (S)-2-[5-Amino-1-(5-phospho-D-ribosyl)imidazole-4-carboxamido]succinate <-> 5-Amino-1-(5-Phospho-D-ribosyl)imidazole-4-carboxamide + Fumarate in the cytosol. Adenylosuccinate lyase (EC 4.3.2.2), encoded by G_PROKKA_00382.
- 10-Formyltetrahydrofolate + 5-Amino-1-(5-Phospho-D-ribosyl)imidazole-4-carboxamide <-> 5-Formamido-1-(5-phospho-D-ribosyl)imidazole-4-carboxamide + 5,6,7,8-Tetrahydrofolate in the cytosol. Phosphoribosylaminoimidazolecarboxamide formyltransferase (EC 2.1.2.3), encoded by G_PROKKA_00692.
- H2O + IMP <-> 5-Formamido-1-(5-phospho-D-ribosyl)imidazole-4-carboxamide in the cytosol. IMP cyclohydrolase (EC 3.5.4.10), encoded by G_PROKKA_00692.
- 7,8-Dihydrofolate + H+ + NADPH <-> NADP+ + 5,6,7,8-Tetrahydrofolate in the cytosol. Dihydrofolate reductase (EC 1.5.1.3), encoded by G_PROKKA_01605.
- 10-Formyltetrahydrofolate + N1-(5-Phospho-D-ribosyl)glycinamide <-> N2-Formyl-N1-(5-phospho-D-ribosyl)glycinamide + H+ + 5,6,7,8-Tetrahydrofolate in the cytosol. Phosphoribosylglycinamide formyltransferase (EC 2.1.2.2), encoded by G_PROKKA_01022.
- ATP + N2-Formyl-N1-(5-phospho-D-ribosyl)glycinamide + L-Glutamine + H2O -> ADP + 2-(Formamido)-N1-(5-phospho-D-ribosyl)acetamidine + L-Glutamate + H+ + Phosphate in the cytosol. Phosphoribosylformylglycinamidine synthase (EC 6.3.5.3), encoded by G_PROKKA_01361.
- ATP + 2-(Formamido)-N1-(5-phospho-D-ribosyl)acetamidine -> ADP + 5-amino-1-(5-phospho-D-ribosyl)imidazole + 2 H+ + Phosphate in the cytosol. Phosphoribosylaminoimidazole synthase (EC 6.3.3.1), encoded by G_PROKKA_01023.